RHEA:81503: FMN + L-glutamine + ATP = 3-amino-1,5-dihydropyridine-2,6-dione + FMNH2 + AMP + diphosphate

Left side:
- FMN [FMN(3−)]: CHEBI:58210; formula C17H18N4O9P, charge -3; SMILES Cc1cc2nc3c(=O)[n-]c(=O)nc-3n(C[C@H](O)[C@H](O)[C@H](O)COP(=O)([O-])[O-])c2cc1C
- L-glutamine [L-glutamine zwitterion]: CHEBI:58359; formula C5H10N2O3, charge 0; SMILES NC(=O)CC[C@H]([NH3+])C(=O)[O-]
- ATP [ATP(4−)]: CHEBI:30616; formula C10H12N5O13P3, charge -4; SMILES Nc1ncnc2c1ncn2[C@@H]1O[C@H](COP(=O)([O-])OP(=O)([O-])OP(=O)([O-])[O-])[C@@H](O)[C@H]1O
Right side:
- 3-amino-1,5-dihydropyridine-2,6-dione: CHEBI:231893; formula C5H6N2O2, charge 0; SMILES NC1=CCC(=O)NC1=O
- FMNH2 [FMNH2(2−)]: CHEBI:57618; formula C17H21N4O9P, charge -2; SMILES Cc1cc2c(cc1C)N(C[C@H](O)[C@H](O)[C@H](O)COP(=O)([O-])[O-])c1[nH]c(=O)[nH]c(=O)c1N2
- AMP [adenosine 5'-monophosphate(2−)]: CHEBI:456215; formula C10H12N5O7P, charge -2; SMILES Nc1ncnc2c1ncn2[C@@H]1O[C@H](COP(=O)([O-])[O-])[C@@H](O)[C@H]1O
- diphosphate [diphosphate(3−)]: CHEBI:33019; formula HO7P2, charge -3; SMILES O=P([O-])([O-])OP(=O)([O-])O
Reaction SMILES (left to right): CC1=C(C)C=C2C(=C1)/N=C1/C(=O)[N-]C(=O)N=C1N2C[C@H](O)[C@H](O)[C@H](O)COP(=O)([O-])[O-].NC(=O)CC[C@H]([NH3+])C(=O)[O-].NC1=NC=NC2=C1N=CN2[C@@H]1O[C@H](COP(=O)([O-])OP(=O)([O-])OP(=O)([O-])[O-])[C@@H](O)[C@H]1O>>NC1=CCC(=O)NC1=O.CC1=C(C)C=C2C(=C1)NC1=C(NC(=O)NC1=O)N2C[C@H](O)[C@H](O)[C@H](O)COP(=O)([O-])[O-].NC1=NC=NC2=C1N=CN2[C@@H]1O[C@H](COP(=O)([O-])[O-])[C@@H](O)[C@H]1O.O=P([O-])([O-])OP(=O)([O-])O
Status: approved, chemically balanced.
Cross-references: KEGG R13353
Comment: RHEA:81503 part of RHEA:81499

Enzymes curated in Swiss-Prot (2 proteins, 2 organisms):
- Dickeya dadantii (strain 3937) (Erwinia chrysanthemi (strain 3937)): indC, Indigoidine synthase (Q9L391; physiological direction left-to-right; by similarity)
- Streptomyces lavendulae: bpsA, Indigoidine synthase (Q1MWN4; physiological direction left-to-right; curator inference; PMID:17237222)

Literature: PMID:17237222, PMID:38817675
